Organism: Mus musculus

Receptors in cell-cell communication lists:
Gpbar1 (G protein-coupled bile acid receptor 1): listed by MEBOCOST; metabolite receptor; PMID 26567894, 29290621, 27765751
Nr1i2 (Nuclear receptor subfamily 1 group I member 2): listed by MEBOCOST; metabolite nuclear receptor
Vdr (Vitamin D3 receptor): listed by MEBOCOST; metabolite nuclear receptor; PMID 32863311, 24343899, 20888898, 20006981, 29074825, 19244278, 18180267, 15489543, 19581390, 32213983, 14525957, 16724925, 15824121

Ligand: Lithocholic acid